A tailoring enzyme of natural product biosynthesis.

Cofactors: SAM, FeS
Auxiliary enzymes: WprC (Chaperone protein required for cross-link formation)
Installs a Trp-C5 to Arg-Cγ cross-link at all three WPR motifs of the precursor peptide WprA. Requires the chaperone WprC

Reaction 3: cyclization. C–C bond formation between Trp55-C5 and Arg57-Cγ of the precursor peptide WprA
  CC[C@H](C)[C@H](NC(=O)[C@H](CC(N)=O)NC(=O)[C@H](CO)NC(=O)[C@H](CCCCN)NC(=O)[C@@H](N)CCSC)C(=O)N[C@@H](CC(N)=O)C(=O)N1CCC[C@H]1C(=O)N[C@@H](CCCCN)C(=O)N[C@@H](Cc1ccccc1)C(=O)N[C@H](C(=O)N[C@@H](CO)C(=O)N[C@H](C(=O)N[C@@H](CO)C(=O)N[C@@H](CO)C(=O)N[C@@H](CC(=O)O)C(=O)N[C@@H](CO)C(=O)N[C@@H](CCSC)C(=O)N[C@@H](C)C(=O)N[C@H]1Cc2c[nH]c3ccc(cc23)C(CNC(=N)N)C[C@@H](C(=O)N[C@@H](Cc2c[nH]cn2)C(=O)N[C@@H](CO)C(=O)N[C@H](C(=O)N2CCC[C@H]2C(=O)N[C@@H](CC(=O)O)C(=O)N[C@@H](Cc2ccccc2)C(=O)N[C@@H](CCCCN)C(=O)N[C@H](C(=O)N[C@@H](CC(C)C)C(=O)N[C@@H](CC(N)=O)C(=O)N[C@H](C(=O)N[C@@H](CC(=O)O)C(=O)N[C@@H](CO)C(=O)N[C@@H](CCSC)C(=O)N[C@@H](C)C(=O)N[C@H]2Cc3c[nH]c4ccc(cc34)C(CNC(=N)N)C[C@@H](C(=O)N[C@@H](Cc3c[nH]cn3)C(=O)N[C@@H](C)C(=O)N[C@@H](CC(N)=O)C(=O)N3CCC[C@H]3C(=O)N[C@@H](C)C(=O)N[C@@H](CC(C)C)C(=O)N[C@H](C(=O)N[C@@H](CCCCN)C(=O)N[C@H](C(=O)N[C@@H](CC(=O)O)C(=O)N[C@@H](CO)C(=O)N[C@@H](CO)C(=O)N[C@@H](CO)C(=O)N[C@@H](CCSC)C(=O)N[C@@H](C)C(=O)N[C@@H](Cc3c[nH]c4ccccc34)C(=O)N3CCC[C@H]3C(=O)N[C@@H](CCCNC(=N)N)C(=O)N[C@@H](Cc3c[nH]cn3)C(=O)N[C@@H](Cc3ccc(O)cc3)C(=O)N[C@H](C(=O)N3CCC[C@H]3C(=O)N[C@@H](CO)C(=O)N[C@H](C(=O)O)C(C)C)[C@@H](C)CC)C(C)C)[C@@H](C)O)NC(=O)[C@@H]3CCCN3C2=O)[C@@H](C)O)[C@@H](C)O)C(C)C)NC(=O)[C@@H]2CCCN2C1=O)[C@@H](C)O)C(C)C => CC[C@H](C)[C@H](NC(=O)[C@H](CC(N)=O)NC(=O)[C@H](CO)NC(=O)[C@H](CCCCN)NC(=O)[C@@H](N)CCSC)C(=O)N[C@@H](CC(N)=O)C(=O)N1CCC[C@H]1C(=O)N[C@@H](CCCCN)C(=O)N[C@@H](Cc1ccccc1)C(=O)N[C@H](C(=O)N[C@@H](CO)C(=O)N[C@H](C(=O)N[C@@H](CO)C(=O)N[C@@H](CO)C(=O)N[C@@H](CC(=O)O)C(=O)N[C@@H](CO)C(=O)N[C@@H](CCSC)C(=O)N[C@@H](C)C(=O)N[C@H]1Cc2c[nH]c3ccc(cc23)C(CNC(=N)N)C[C@@H](C(=O)N[C@@H](Cc2c[nH]cn2)C(=O)N[C@@H](CO)C(=O)N[C@H](C(=O)N2CCC[C@H]2C(=O)N[C@@H](CC(=O)O)C(=O)N[C@@H](Cc2ccccc2)C(=O)N[C@@H](CCCCN)C(=O)N[C@H](C(=O)N[C@@H](CC(C)C)C(=O)N[C@@H](CC(N)=O)C(=O)N[C@H](C(=O)N[C@@H](CC(=O)O)C(=O)N[C@@H](CO)C(=O)N[C@@H](CCSC)C(=O)N[C@@H](C)C(=O)N[C@H]2Cc3c[nH]c4ccc(cc34)C(CNC(=N)N)C[C@@H](C(=O)N[C@@H](Cc3c[nH]cn3)C(=O)N[C@@H](C)C(=O)N[C@@H](CC(N)=O)C(=O)N3CCC[C@H]3C(=O)N[C@@H](C)C(=O)N[C@@H](CC(C)C)C(=O)N[C@H](C(=O)N[C@@H](CCCCN)C(=O)N[C@H](C(=O)N[C@@H](CC(=O)O)C(=O)N[C@@H](CO)C(=O)N[C@@H](CO)C(=O)N[C@@H](CO)C(=O)N[C@@H](CCSC)C(=O)N[C@@H](C)C(=O)N[C@H]3Cc4c[nH]c5ccc(cc45)C(CNC(=N)N)C[C@@H](C(=O)N[C@@H](Cc4c[nH]cn4)C(=O)N[C@@H](Cc4ccc(O)cc4)C(=O)N[C@H](C(=O)N4CCC[C@H]4C(=O)N[C@@H](CO)C(=O)N[C@H](C(=O)O)C(C)C)[C@@H](C)CC)NC(=O)[C@@H]4CCCN4C3=O)C(C)C)[C@@H](C)O)NC(=O)[C@@H]3CCCN3C2=O)[C@@H](C)O)[C@@H](C)O)C(C)C)NC(=O)[C@@H]2CCCN2C1=O)[C@@H](C)O)C(C)C (fully cross-linked WprA; still a precursor, downstream proteolytic processing follows) [intermediate]
  reaction SMARTS: [#7:1]-[#6@H:2](-[#6:3](=[#8:4])-[#7:9]-[#6@H:10](-[#6:11](=[#8:12])-[#7:18]-[#6@H:19](-[#6:20](=[#8:21])-[#7:24]-[#6@H:25](-[#6:26](=[#8:27])-[#7:32]-[#6@H:33](-[#6:34](=[#8:35])-[#7:40]-[#6@H:41](-[#6:42](=[#8:43])-[#7:48]1-[#6@H:49](-[#6:50](=[#8:51])-[#7:55]-[#6@H:56](-[#6:57](=[#8:58])-[#7:64]-[#6@H:65](-[#6:66](=[#8:67])-[#7:75]-[#6@H:76](-[#6:77](=[#8:78])-[#7:82]-[#6@H:83](-[#6:84](=[#8:85])-[#7:88]-[#6@H:89](-[#6:90](=[#8:91])-[#7:95]-[#6@H:96](-[#6:97](=[#8:98])-[#7:101]-[#6@H:102](-[#6:103](=[#8:104])-[#7:107]-[#6@H:108](-[#6:109](=[#8:110])-[#7:115]-[#6@H:116](-[#6:117](=[#8:118])-[#7:121]-[#6@H:122](-[#6:123](=[#8:124])-[#7:129]-[#6@H:130](-[#6:131](=[#8:132])-[#7:134]-[#6@@H:135]2-[#6:136](=[#8:137])-[#7:148]3-[#6@H:149](-[#6:150](=[#8:151])-[#7:155]-[#6@H:156](-[#6:157](=[#8:158])-[#7:166]-[#6@H:167](-[#6:168](=[#8:169])-[#7:176]-[#6@H:177](-[#6:178](=[#8:179])-[#7:182]-[#6@H:183](-[#6:184](=[#8:185])-[#7:189]4-[#6@H:190](-[#6:191](=[#8:192])-[#7:196]-[#6@H:197](-[#6:198](=[#8:199])-[#7:204]-[#6@H:205](-[#6:206](=[#8:207])-[#7:215]-[#6@H:216](-[#6:217](=[#8:218])-[#7:224]-[#6@H:225](-[#6:226](=[#8:227])-[#7:231]-[#6@H:232](-[#6:233](=[#8:234])-[#7:239]-[#6@H:240](-[#6:241](=[#8:242])-[#7:247]-[#6@H:248](-[#6:249](=[#8:250])-[#7:254]-[#6@H:255](-[#6:256](=[#8:257])-[#7:262]-[#6@H:263](-[#6:264](=[#8:265])-[#7:268]-[#6@H:269](-[#6:270](=[#8:271])-[#7:276]-[#6@H:277](-[#6:278](=[#8:279])-[#7:281]-[#6@@H:282]5-[#6:283](=[#8:284])-[#7:295]6-[#6@H:296](-[#6:297](=[#8:298])-[#7:302]-[#6@H:303](-[#6:304](=[#8:305])-[#7:313]-[#6@H:314](-[#6:315](=[#8:316])-[#7:323]-[#6@H:324](-[#6:325](=[#8:326])-[#7:328]-[#6@H:329](-[#6:330](=[#8:331])-[#7:336]7-[#6@H:337](-[#6:338](=[#8:339])-[#7:343]-[#6@H:344](-[#6:345](=[#8:346])-[#7:348]-[#6@H:349](-[#6:350](=[#8:351])-[#7:356]-[#6@H:357](-[#6:358](=[#8:359])-[#7:363]-[#6@H:364](-[#6:365](=[#8:366])-[#7:372]-[#6@H:373](-[#6:374](=[#8:375])-[#7:379]-[#6@H:380](-[#6:381](=[#8:382])-[#7:387]-[#6@H:388](-[#6:389](=[#8:390])-[#7:393]-[#6@H:394](-[#6:395](=[#8:396])-[#7:399]-[#6@H:400](-[#6:401](=[#8:402])-[#7:405]-[#6@H:406](-[#6:407](=[#8:408])-[#7:413]-[#6@H:414](-[#6:415](=[#8:416])-[#7:418]-[#6@H:419](-[#6:420](=[#8:421])-[#7:432]8-[#6@H:433](-[#6:434](=[#8:435])-[#7:439]-[#6@H:440](-[#6:441](=[#8:442])-[#7:450]-[#6@H:451](-[#6:452](=[#8:453])-[#7:460]-[#6@H:461](-[#6:462](=[#8:463])-[#7:472]-[#6@H:473](-[#6:474](=[#8:475])-[#7:480]9-[#6@H:481](-[#6:482](=[#8:483])-[#7:487]-[#6@H:488](-[#6:489](=[#8:490])-[#7:493]-[#6@H:494](-[#6:495](=[#8:496])-[#8:500])-[#6:497](-[#6:498])-[#6:499])-[#6:491]-[#8:492])-[#6:484]-[#6:485]-[#6:486]-9)-[#6@@H:476](-[#6:477])-[#6:478]-[#6:479])-[#6:464]-[#6:465]9:[#6:466]:[#6:468]:[#6:470](-[#8:471]):[#6:469]:[#6:467]:9)-[#6:454]-[#6:455]9:[#7:456]:[#6:458]:[#7:459]:[#6:457]:9)-[#6:443]-[#6:444]-[#6:445]-[#7:446]-[#6:447](=[#7:448])-[#7:449])-[#6:436]-[#6:437]-[#6:438]-8)-[#6:422]-[#6:423]8:[#6:424]:[#7:426]:[#6:427]9:[#6:425]:8:[#6:428]:[#6:430]:[#6:431]:[#6:429]:9)-[#6:417])-[#6:409]-[#6:410]-[#16:411]-[#6:412])-[#6:403]-[#8:404])-[#6:397]-[#8:398])-[#6:391]-[#8:392])-[#6:383]-[#6:384](=[#8:385])-[#8:386])-[#6:376](-[#6:377])-[#6:378])-[#6:367]-[#6:368]-[#6:369]-[#6:370]-[#7:371])-[#6@H:360](-[#8:361])-[#6:362])-[#6:352]-[#6:353](-[#6:354])-[#6:355])-[#6:347])-[#6:340]-[#6:341]-[#6:342]-7)-[#6:332]-[#6:333](=[#8:334])-[#7:335])-[#6:327])-[#6:317]-[#6:318]7:[#7:319]:[#6:321]:[#7:322]:[#6:320]:7)-[#6:306]-[#6:307](-[#6:308]-[#7:309]-[#6:310](=[#7:311])-[#7:312])-[#6:293]7:[#6:291]:[#6:288]8:[#6:286](:[#6:287]:[#7:289]:[#6:290]:8:[#6:292]:[#6:294]:7)-[#6:285]-5)-[#6:299]-[#6:300]-[#6:301]-6)-[#6:280])-[#6:272]-[#6:273]-[#16:274]-[#6:275])-[#6:266]-[#8:267])-[#6:258]-[#6:259](=[#8:260])-[#8:261])-[#6@H:251](-[#8:252])-[#6:253])-[#6:243]-[#6:244](=[#8:245])-[#7:246])-[#6:235]-[#6:236](-[#6:237])-[#6:238])-[#6@H:228](-[#8:229])-[#6:230])-[#6:219]-[#6:220]-[#6:221]-[#6:222]-[#7:223])-[#6:208]-[#6:209]5:[#6:210]:[#6:212]:[#6:214]:[#6:213]:[#6:211]:5)-[#6:200]-[#6:201](=[#8:202])-[#8:203])-[#6:193]-[#6:194]-[#6:195]-4)-[#6:186](-[#6:187])-[#6:188])-[#6:180]-[#8:181])-[#6:170]-[#6:171]4:[#7:172]:[#6:174]:[#7:175]:[#6:173]:4)-[#6:159]-[#6:160](-[#6:161]-[#7:162]-[#6:163](=[#7:164])-[#7:165])-[#6:146]4:[#6:144]:[#6:141]5:[#6:139](:[#6:140]:[#7:142]:[#6:143]:5:[#6:145]:[#6:147]:4)-[#6:138]-2)-[#6:152]-[#6:153]-[#6:154]-3)-[#6:133])-[#6:125]-[#6:126]-[#16:127]-[#6:128])-[#6:119]-[#8:120])-[#6:111]-[#6:112](=[#8:113])-[#8:114])-[#6:105]-[#8:106])-[#6:99]-[#8:100])-[#6@H:92](-[#8:93])-[#6:94])-[#6:86]-[#8:87])-[#6:79](-[#6:80])-[#6:81])-[#6:68]-[#6:69]2:[#6:70]:[#6:72]:[#6:74]:[#6:73]:[#6:71]:2)-[#6:59]-[#6:60]-[#6:61]-[#6:62]-[#7:63])-[#6:52]-[#6:53]-[#6:54]-1)-[#6:44]-[#6:45](=[#8:46])-[#7:47])-[#6@@H:36](-[#6:37])-[#6:38]-[#6:39])-[#6:28]-[#6:29](=[#8:30])-[#7:31])-[#6:22]-[#8:23])-[#6:13]-[#6:14]-[#6:15]-[#6:16]-[#7:17])-[#6:5]-[#6:6]-[#16:7]-[#6:8]>>[#7:1]-[#6@H:2](-[#6:3](=[#8:4])-[#7:9]-[#6@H:10](-[#6:11](=[#8:12])-[#7:18]-[#6@H:19](-[#6:20](=[#8:21])-[#7:24]-[#6@H:25](-[#6:26](=[#8:27])-[#7:32]-[#6@H:33](-[#6:34](=[#8:35])-[#7:40]-[#6@H:41](-[#6:42](=[#8:43])-[#7:48]1-[#6@H:49](-[#6:50](=[#8:51])-[#7:55]-[#6@H:56](-[#6:57](=[#8:58])-[#7:64]-[#6@H:65](-[#6:66](=[#8:67])-[#7:75]-[#6@H:76](-[#6:77](=[#8:78])-[#7:82]-[#6@H:83](-[#6:84](=[#8:85])-[#7:88]-[#6@H:89](-[#6:90](=[#8:91])-[#7:95]-[#6@H:96](-[#6:97](=[#8:98])-[#7:101]-[#6@H:102](-[#6:103](=[#8:104])-[#7:107]-[#6@H:108](-[#6:109](=[#8:110])-[#7:115]-[#6@H:116](-[#6:117](=[#8:118])-[#7:121]-[#6@H:122](-[#6:123](=[#8:124])-[#7:129]-[#6@H:130](-[#6:131](=[#8:132])-[#7:134]-[#6@@H:135]2-[#6:136](=[#8:137])-[#7:148]3-[#6@H:149](-[#6:150](=[#8:151])-[#7:155]-[#6@H:156](-[#6:157](=[#8:158])-[#7:166]-[#6@H:167](-[#6:168](=[#8:169])-[#7:176]-[#6@H:177](-[#6:178](=[#8:179])-[#7:182]-[#6@H:183](-[#6:184](=[#8:185])-[#7:189]4-[#6@H:190](-[#6:191](=[#8:192])-[#7:196]-[#6@H:197](-[#6:198](=[#8:199])-[#7:204]-[#6@H:205](-[#6:206](=[#8:207])-[#7:215]-[#6@H:216](-[#6:217](=[#8:218])-[#7:224]-[#6@H:225](-[#6:226](=[#8:227])-[#7:231]-[#6@H:232](-[#6:233](=[#8:234])-[#7:239]-[#6@H:240](-[#6:241](=[#8:242])-[#7:247]-[#6@H:248](-[#6:249](=[#8:250])-[#7:254]-[#6@H:255](-[#6:256](=[#8:257])-[#7:262]-[#6@H:263](-[#6:264](=[#8:265])-[#7:268]-[#6@H:269](-[#6:270](=[#8:271])-[#7:276]-[#6@H:277](-[#6:278](=[#8:279])-[#7:281]-[#6@@H:282]5-[#6:283](=[#8:284])-[#7:295]6-[#6@H:296](-[#6:297](=[#8:298])-[#7:302]-[#6@H:303](-[#6:304](=[#8:305])-[#7:313]-[#6@H:314](-[#6:315](=[#8:316])-[#7:323]-[#6@H:324](-[#6:325](=[#8:326])-[#7:328]-[#6@H:329](-[#6:330](=[#8:331])-[#7:336]7-[#6@H:337](-[#6:338](=[#8:339])-[#7:343]-[#6@H:344](-[#6:345](=[#8:346])-[#7:348]-[#6@H:349](-[#6:350](=[#8:351])-[#7:356]-[#6@H:357](-[#6:358](=[#8:359])-[#7:363]-[#6@H:364](-[#6:365](=[#8:366])-[#7:372]-[#6@H:373](-[#6:374](=[#8:375])-[#7:379]-[#6@H:380](-[#6:381](=[#8:382])-[#7:387]-[#6@H:388](-[#6:389](=[#8:390])-[#7:393]-[#6@H:394](-[#6:395](=[#8:396])-[#7:399]-[#6@H:400](-[#6:401](=[#8:402])-[#7:405]-[#6@H:406](-[#6:407](=[#8:408])-[#7:413]-[#6@H:414](-[#6:415](=[#8:416])-[#7:418]-[#6@@H:419]8-[#6:420](=[#8:421])-[#7:432]9-[#6@H:433](-[#6:434](=[#8:435])-[#7:439]-[#6@H:440](-[#6:441](=[#8:442])-[#7:450]-[#6@H:451](-[#6:452](=[#8:453])-[#7:460]-[#6@H:461](-[#6:462](=[#8:463])-[#7:472]-[#6@H:473](-[#6:474](=[#8:475])-[#7:480]%10-[#6@H:481](-[#6:482](=[#8:483])-[#7:487]-[#6@H:488](-[#6:489](=[#8:490])-[#7:493]-[#6@H:494](-[#6:495](=[#8:496])-[#8:500])-[#6:497](-[#6:498])-[#6:499])-[#6:491]-[#8:492])-[#6:484]-[#6:485]-[#6:486]-%10)-[#6@@H:476](-[#6:477])-[#6:478]-[#6:479])-[#6:464]-[#6:465]%10:[#6:466]:[#6:468]:[#6:470](-[#8:471]):[#6:469]:[#6:467]:%10)-[#6:454]-[#6:455]%10:[#7:456]:[#6:458]:[#7:459]:[#6:457]:%10)-[#6:443]-[#6:444](-[#6:445]-[#7:446]-[#6:447](=[#7:448])-[#7:449])-[#6:430]%10:[#6:428]:[#6:425]%11:[#6:423](:[#6:424]:[#7:426]:[#6:427]:%11:[#6:429]:[#6:431]:%10)-[#6:422]-8)-[#6:436]-[#6:437]-[#6:438]-9)-[#6:417])-[#6:409]-[#6:410]-[#16:411]-[#6:412])-[#6:403]-[#8:404])-[#6:397]-[#8:398])-[#6:391]-[#8:392])-[#6:383]-[#6:384](=[#8:385])-[#8:386])-[#6:376](-[#6:377])-[#6:378])-[#6:367]-[#6:368]-[#6:369]-[#6:370]-[#7:371])-[#6@H:360](-[#8:361])-[#6:362])-[#6:352]-[#6:353](-[#6:354])-[#6:355])-[#6:347])-[#6:340]-[#6:341]-[#6:342]-7)-[#6:332]-[#6:333](=[#8:334])-[#7:335])-[#6:327])-[#6:317]-[#6:318]7:[#7:319]:[#6:321]:[#7:322]:[#6:320]:7)-[#6:306]-[#6:307](-[#6:308]-[#7:309]-[#6:310](=[#7:311])-[#7:312])-[#6:293]7:[#6:291]:[#6:288]8:[#6:286](:[#6:287]:[#7:289]:[#6:290]:8:[#6:292]:[#6:294]:7)-[#6:285]-5)-[#6:299]-[#6:300]-[#6:301]-6)-[#6:280])-[#6:272]-[#6:273]-[#16:274]-[#6:275])-[#6:266]-[#8:267])-[#6:258]-[#6:259](=[#8:260])-[#8:261])-[#6@H:251](-[#8:252])-[#6:253])-[#6:243]-[#6:244](=[#8:245])-[#7:246])-[#6:235]-[#6:236](-[#6:237])-[#6:238])-[#6@H:228](-[#8:229])-[#6:230])-[#6:219]-[#6:220]-[#6:221]-[#6:222]-[#7:223])-[#6:208]-[#6:209]5:[#6:210]:[#6:212]:[#6:214]:[#6:213]:[#6:211]:5)-[#6:200]-[#6:201](=[#8:202])-[#8:203])-[#6:193]-[#6:194]-[#6:195]-4)-[#6:186](-[#6:187])-[#6:188])-[#6:180]-[#8:181])-[#6:170]-[#6:171]4:[#7:172]:[#6:174]:[#7:175]:[#6:173]:4)-[#6:159]-[#6:160](-[#6:161]-[#7:162]-[#6:163](=[#7:164])-[#7:165])-[#6:146]4:[#6:144]:[#6:141]5:[#6:139](:[#6:140]:[#7:142]:[#6:143]:5:[#6:145]:[#6:147]:4)-[#6:138]-2)-[#6:152]-[#6:153]-[#6:154]-3)-[#6:133])-[#6:125]-[#6:126]-[#16:127]-[#6:128])-[#6:119]-[#8:120])-[#6:111]-[#6:112](=[#8:113])-[#8:114])-[#6:105]-[#8:106])-[#6:99]-[#8:100])-[#6@H:92](-[#8:93])-[#6:94])-[#6:86]-[#8:87])-[#6:79](-[#6:80])-[#6:81])-[#6:68]-[#6:69]2:[#6:70]:[#6:72]:[#6:74]:[#6:73]:[#6:71]:2)-[#6:59]-[#6:60]-[#6:61]-[#6:62]-[#7:63])-[#6:52]-[#6:53]-[#6:54]-1)-[#6:44]-[#6:45](=[#8:46])-[#7:47])-[#6@@H:36](-[#6:37])-[#6:38]-[#6:39])-[#6:28]-[#6:29](=[#8:30])-[#7:31])-[#6:22]-[#8:23])-[#6:13]-[#6:14]-[#6:15]-[#6:16]-[#7:17])-[#6:5]-[#6:6]-[#16:7]-[#6:8]
  evidence: Heterologous expression, Site-directed mutagenesis; doi:10.1021/acschembio.4c00693

References: doi:10.1021/acschembio.4c00693

The enzyme is WprB, Radical SAM enzyme (MITE MITE0000555; uniprot UPI0029E82D08). (part 2 of 2)